(+)-bicyclogermacrene biosynthetic gene cluster (FunBGCs FBGC00465)

Organism: Penicillium expansum MD-8
Core enzymes: TC (Class1)

Genes, in cluster order
- PeTS4 (PEX2_001660; XP_016598880.1; 389 aa, +): terpene synthase PeTS4b

References: PMID 35506591, doi:10.1021/acs.jafc.2c01885